A drug

[Properties]
* Formula: (C6H5O7)2. 3Fe
* Exact mass: 548.8118
* Mol weight: 545.73

[Efficacy]
* Radioactive agent

This drug is Ferrous citrate Fe 59 (USAN).
KEGG drug D04171

[Cross-references]
* CAS: 64521-35-3
* PubChem: 47206117
* LigandBox: D04171
